PHF20 (PHD finger protein 20)
Signalling relations curated in SPIKE. Organism: Homo sapiens.

Interacts with: H4C15 [PMID 16415788]; H3C2 [PMID 16415788]